Schematic diagram illustrating the proposed mechanism of LGZG in ameliorating HFD-induced MASLD via the gut microbiota–non-12-OH BA–TGR5 axis
Lingguizhugan Decoction Ameliorates MASLD by Modulating the Gut Microbiota and Enriching Non-12-OH Bile Acids to Activate TGR5-Mediated Thermogenesis. Yun-Hong Sun, et al. Pharmaceuticals (Basel). 2026 Apr;19(4). PMC13118965, F7

Schematic diagram illustrating the proposed mechanism of LGZG in ameliorating HFD-induced MASLD via the gut microbiota–non-12-OH BA–TGR5 axis. LGZG orchestrates a multi-organ metabolic defense against MASLD through sequential biological modulation. (A) In the liver, LGZG shifts bile acid synthesis toward the alternative pathway by upregulating key enzymes (CYP27A1 and CYP7B1), leading to the enrichment of non-12-OH BAs (e.g., HCAs and keto-derivatives). Simultaneously, LGZG reshapes the gut microbiota composition, notably increasing the abundance of commensals such as Akkermansia and Bifidobacterium, which further optimizes the bile acid profile. (B) These TGR5-preferring non-12-OH BAs drive tissue-specific signaling across three key metabolic organs: (1) In adipose tissue (primarily iWAT): LGZG-induced bile acids activate the TGR5-cAMP-PKA-CREB signaling axis, thereby triggering a potent thermogenic program. This is characterized by the induction of multilocular beige adipocytes and the upregulation of thermogenic genes (Ucp1, Pgc1α, and Prdm16), ultimately enhancing systemic energy expenditure; (2) In the liver: LGZG facilitates hepatic TGR5 activation and achieves coordinated modulation of FXR-associated signaling pathways. This dual-receptor engagement promotes lipid clearance and attenuates hepatic steatosis and pathological damage; (3) In the intestine: Non-12-OH BAs selectively activate TGR5 to enhance GLP-1 secretion, improving systemic glucose homeostasis, while concurrently suppressing the intestinal FXR-FGF15 axis (downregulation of Fgf15 and Asbt). Collectively, LGZG ameliorates MASLD not through a single target, but by integrating gut microbial ecology with compartmentalized receptor signaling to restore systemic energy and lipid balance

Text mining of the figure suggests these Homo sapiens genes: BAS, CYP27A1, CYP7B1
Text mining of the figure suggests these Mus musculus genes: Bas, Cyp27a1, Cyp7b1, Lce1i, Lce1l, Fgf15
